OAF complex
Organism: Saccharomyces cerevisiae S288C
Source: CYC2008 curated catalogue

Subunits:
OAF1
PIP2

Method: Co-localization
References: PMID 9288897